# cobalamin trafficking protein CblD
KEGG ortholog K26006
Symbol: MMADHC

Pathways:
Cobalamin transport and metabolism (map04980)

Diseases:
Methylmalonic aciduria (H00174)
Homocystinuria (H00183)
Methylmalonic aciduria and homocystinuria (H02221)

Genes in model organisms:
Homo sapiens (human): MMADHC
Mus musculus (house mouse): Mmadhc
Drosophila melanogaster (fruit fly): CG12118
Caenorhabditis elegans (nematode): mmad-1
Rattus norvegicus (rat): Mmadhc

References:
Jusufi J et al. Characterization of functional domains of the cblD (MMADHC) gene product. J Inherit Metab Dis 37:841-9 (2014) doi:10.1007/s10545-014-9709-4
